microRNA: hsa-miR-4446-3p
Species: Mus musculus
Database: miRTarBase
Content: experimentally tested microRNA to target interactions; genes are those of the organism named

Weak evidence from HITS-CLIP聽, PMID 24038734 (1):
Hmox1
